Reaction: Periplasmic O antigen group O:41 polysaccharide with a very long chain length (100 repeat units) (MNXM1092337) + 24 undecaprenyl diphosphate (MNXM1364680) = 25 Periplasmic O antigen group O:41 polysaccharide with a short chain length (15 repeat units) (MNXM1094376)
Not balanced or not checked.
Compounds:
- Periplasmic O antigen group O:41 polysaccharide with a very long chain length (100 repeat units) (MNXM1092337; biggM:OA41__L)
- undecaprenyl diphosphate (MNXM1364680; chebi:53042), C55H92O7P2, charge 0, SMILES CC(C)=CCCC(C)=CCCC(C)=CCCC(C)=CCCC(C)=CCCC(C)=CCCC(C)=CCCC(C)=CCCC(C)=CCCC(C)=CCCC(C)=CCOP(=O)(O)OP(=O)(O)O
- Periplasmic O antigen group O:41 polysaccharide with a short chain length (15 repeat units) (MNXM1094376; biggM:udcdpglcnac_a1_3_quinac_a1_3_glc_b1_4_man)

The same reaction in each source database:
- BiGG: 24 Undecaprenyl diphosphate + Periplasmic O antigen group O:41 polysaccharide with a very long chain length (100 repeat units) = 25 Periplasmic O antigen group O:41 polysaccharide with a short chain length (15 repeat units)

Names: O-antigen group O:41 polymerase yielding a long O antigen chain length (25 repeat units)

Source identifiers: BiGG OA41PL
MetaNetX MNXR159943
